Reaction: Losartan-M5 [side 1] = Losartan-M5 [side 2]
Mass and charge balanced. Transport between compartments.
Compounds:
- Losartan-M5 (MNXM744778; biggM:lstnm5), C22H23ClN6O2, charge 0, SMILES CCCC(O)C1=NC(Cl)=C(CO)N1CC1=CC=C(C2=CC=CC=C2C2=NN=NN2)C=C1

The same reaction in each source database:
- BiGG: Losartan-M5 [model boundary] = Losartan-M5 [extracellular]
- BiGG: Losartan-M5 [endoplasmic reticulum] = Losartan-M5 [cytosol]
- BiGG: Losartan-M5 [extracellular] = Losartan-M5 [cytosol]

Names: Exchange reaction for Losartan-M5 in hepatic vein; Efflux of Losartan-M5 into hepatic vein

Source identifiers: BiGG EX_lstnm5_e, BiGG LSTNM5itr, BiGG LSTNM5tev
MetaNetX MNXR156892
